Innate Immune System Orchestrates Metabolic Homeostasis and Dysfunction in Visceral Adipose Tissue During Obesity
Innate Immune System Orchestrates Metabolic Homeostasis and Dysfunction in Visceral Adipose Tissue During Obesity. Yu Zhen, et al. Front Immunol. 2021;12:702835. PMC8377368, F1

VAT immune cell composition and multiple interactive regulatory networks in metabolic homeostasis. A variety of tissue-resident innate immune cells are distributed in VAT, either interacting with each other or with adipocytes to maintain metabolic homeostasis by producing cytokines. The IL-33/ILC2s pathway plays an initial and key role in maintaining type II immune state in VAT homeostasis. Eosinophils, M2, iNKTs, and Tregs also play a role in maintaining a steady state of VAT. IL-33 is considered to be an initial cytokine that induces and sustains the functions of ILC2s, eosinophils, M2, and Tregs. IL-10 is the core effector cytokine that maintains type II immune response in normal VAT, and almost all the VAT-resident cell types, such as eosinophils, M2, iNKTs, and Tregs produce IL-10. The critical role of IL-10 is to inhibit the production of MCP-1 by adipocytes, thereby reducing the accumulation of monocytes in adipose tissue, which prevents their polarization into pro-inflammatory M1. IL-10-producing iNKT cells uniquely express the transcription factor E4BP4 that controls transcription of the gene encoding IL-10 in Tregs, and differ from conventional iNKT cells which express PLZF. APCs, adipose progenitor cells; ASCs, adipose stem cells; SCs, stromal cells; ILC2s, group 2 innate lymphoid cells; VAT, visceral adipose tissue; M2, type II macrophages; M1, type I macrophages; iNKTs, invariant natural killer T cells; MCP-1, monocyte chemotactic protein 1; Tregs, regulatory T cells; E4BP4, E4 promoter-binding protein 4; PLZF, promyelocytic leukemia variant fusion genes.

Possible Homo sapiens genes, matched automatically to the figure's text: APC, IL33, IL25, GATA3, RORA, ICOS, FOXP3, CD1D, FAS
Possible Mus musculus genes, matched automatically to the figure's text: Apc, sc, Rora, Icos, Foxp3, Fas
